Alpha-fetoprotein (gene AFP, UniProt Q3SZ57, BMDBP01929)

Organism: Bos taurus
Type: enzyme
General function: Involved in copper ion binding
Specific function: Binds copper, nickel, and fatty acids as well as, and bilirubin less well than, serum albumin.

Associated metabolites:
Bilirubin; Copper; Nickel